EC 2.4.1.178: hydroxymandelonitrile glucosyltransferase (BRENDA)
Reaction: UDP-glucose + 4-hydroxymandelonitrile = UDP + taxiphyllin
Class: Transferases > Glycosyltransferases > Hexosyltransferases
Synonyms: cyanohydrin glucosyltransferase, glucosyltransferase, uridine diphosphoglucose-cyanohydrin, UDPglucose:4-hydroxymandelonitrile glucosyltransferase
MetaCyc pathways: 3,4-dihydroxymandelonitrile beta-D-glucose biosynthesis; benzoyl-beta-D-glucopyranose biosynthesis; prunasin and amygdalin biosynthesis; taxiphyllin biosynthesis

Protein:
- Triglochin maritima [Hösel 1984]
- wild black cherry; Prunus serotina [Poulton 1983]

Natural substrates and products:
- UDP-glucose + (R,S)-mandelonitrile -> UDP + (R)-prunasin; Prunus serotina [Poulton 1983]
- UDP-glucose + 4-hydroxymandelonitrile -> UDP + taxiphyllin (last step in biosynthesis of cyanogenic glucosides); Triglochin maritima [Hösel 1984]

Substrates and products:
- UDP-glucose + 3,4-dihydroxymandelonitrile -> UDP + 3,4-dihydroxymandelonitrile glucoside; Triglochin maritima [Hösel 1984]
- UDP-glucose + 4-hydroxymandelonitrile -> UDP + taxiphyllin; Triglochin maritima [Hösel 1984]
- UDP-glucose + benzoic acid -> UDP + benzoyl-beta-D-glucoside; Prunus serotina [Poulton 1983]
- UDP-glucose + benzyl alcohol -> UDP + benzyl-beta-D-glucoside; Prunus serotina [Poulton 1983]
- UDP-glucose + mandelamide -> ?; Prunus serotina [Poulton 1983]
- UDP-glucose + mandelic acid -> ?; Prunus serotina [Poulton 1983]

Metals and ions:
- High salt concentrations (160% activity observed at 0.6 M concentration of NaCl, KCl or ammonium sulfate with 4-hydroxymandelonitrile, and 20% activity observed at 0.1-0.2 M concentration with 3,4-dihydroxymandelonitrile); Triglochin maritima [Hösel 1984]

KM:
- 0.32 mM for UDP-glucose (assay at pH 7.3 in the presence of 20 mM of (R,S)-mandelonitrile. The enzyme exclusively utilizes the (R)-enantiomer); Prunus serotina [Poulton 1983]
- 0.5 mM for UDP-glucose (4-hydroxymandelonitrile or 3,4-dihydroxymandelonitrile); Triglochin maritima [Hösel 1984]

Specific activity:
- 0.001 µmol/min/mg (mandelic acid); Prunus serotina [Poulton 1983]
- 0.002 µmol/min/mg (benzyl alcohol); Prunus serotina [Poulton 1983]
- 0.0025 µmol/min/mg (mandelamide); Prunus serotina [Poulton 1983]
- 0.012 µmol/min/mg (S)-mandelonitrile); Prunus serotina [Poulton 1983]
- 0.018 µmol/min/mg (benzoic acid); Prunus serotina [Poulton 1983]
- 0.31 µmol/min/mg (3,4-dihydroxymandelonitrile); Triglochin maritima [Hösel 1984]
- 0.94 µmol/min/mg (4-hydroxymandelonitrile); Triglochin maritima [Hösel 1984]

Localisation:
- soluble; Triglochin maritima [Hösel 1984]

Source tissue:
- seedling; Triglochin maritima [Hösel 1984]

Subunits:
- monomer (1 * 47000, SDS-PAGE); Triglochin maritima [Hösel 1984]

Molecular weight:
- 47000 Da (1 * 47000, SDS-PAGE); Triglochin maritima [Hösel 1984]
- 50000 Da (gel filtration); Triglochin maritima [Hösel 1984]

pH optimum:
- 6.5-8.5; Triglochin maritima [Hösel 1984]
- 7-8 (highest rates are realized in Tris-HCl buffer at pH 7.5); Prunus serotina [Poulton 1983]
- 8 (assay at); Triglochin maritima [Hösel 1984]

pH range:
- 5.8-9.3 (about 50% of activity maximum); Prunus serotina [Poulton 1983]
- 6-9.5 (about 50% of activity maximum at pH 6 and pH 9.5); Triglochin maritima [Hösel 1984]

Temperature optimum:
- 30 °C; Triglochin maritima [Hösel 1984]

pH stability:
- 7.5 (unstable below, crude enzyme extract); Triglochin maritima [Hösel 1984]

Storage:
- -20°C, 10% glycerol, 72% of 2 days crude extract stable for several weeks; Prunus serotina [Poulton 1983]
- -20°C, 10% glycerol, crude extract stable for several weeks; Triglochin maritima [Hösel 1984]

Purification:
- method that includes chromatography on Sephadex G-25; Prunus serotina [Poulton 1983]
- method that includes chromatography on Sephadex PD10 and DEAE-Sephadex; Triglochin maritima [Hösel 1984]

References:
[Hösel 1984] Hösel, W.; Schiel, O. Biosynthesis of cyanogenic glucosides: in vitro analysis of the glucosylation step (1984), Arch. Biochem. Biophys., 229, 177-186.
[Poulton 1983] Poulton, J.E.; Shin, S.I. Prunasin biosynthesis by cell-free extracts from black cherry (Prunus serotina Ehrh.) fruits and leaves (1983), Z. Naturforsch. C, 38, 369-374.